A drug

[Properties]
* Formula: C6H8O4
* Exact mass: 144.0423
* Mol weight: 144.13

[Efficacy]
* Immunomodulator

[Diseases]
* Multiple sclerosis

[Targets]
* KEAP1

Name of this drug: Dimethyl fumarate (JAN/USAN)
KEGG drug D03846
Also called: Tecfidera (TN)

[Classification]
* Anatomical Therapeutic Chemical (ATC) classification > L ANTINEOPLASTIC AND IMMUNOMODULATING AGENTS > L04 IMMUNOSUPPRESSANTS > L04A IMMUNOSUPPRESSANTS > L04AX Other immunosuppressants > L04AX07 Dimethyl fumarate
* USP drug classification > Central Nervous System Agents > Multiple Sclerosis Agents > Dimethyl Fumarate
* Therapeutic category of drugs in Japan > 1  Agents affecting nervous system and sensory organs > 11  Agents affecting central nervous system > 119  Miscellaneous > 1190  Miscellaneous
* Target-based classification of drugs > Not elsewhere classified > Cellular process > Ubiquitin system > KEAP1
* New drug approvals in the USA [br08319.html] > New molecular entities and new therapeutic biological products
* New drug approvals in Europe [br08329.html] > European public assessment reports (EPAR) authorised medicine
* New drug approvals in Japan [br08318.html] > Drugs with new active ingredients
* New drug approvals in the USA, Europe and Japan [br08328.html] > Approval dates by FDA, EMA and PMDA

[Comment]
* Therapeutic category: 1190
* ATC code: L04AX07
* Product: D03846<JP/US>

[Cross-references]
* CAS: 624-49-7
* PubChem: 17397932
* ChEBI: 76004
* PDB-CCD: EOU[PDBj]
* LigandBox: D03846
* J-GLOBAL: J45.019G
